Organism: Mus musculus
Source: CORUM
Cell line: 293T cells
Purification: coimmunoprecipitation
Reference: PMID 12975471

Subunits (2):
- Hdac2 (histone deacetylase 2): Histone deacetylase 2
- Hopx (HOP homeobox): Homeodomain-only protein

Complex: Hdac2-Hop complex
Synonyms: Hop-Hdac2 complex
Functions: negative regulation of transcription, DNA-templated; chromatin remodeling; regulation of cardiac muscle tissue development
